RHEA:10664: perillyl-alcohol dehydrogenase

Enzyme classification: EC 1.1.1.144, perillyl-alcohol dehydrogenase
Equation: perillyl alcohol + NAD(+) = perillyl aldehyde + NADH + H(+)
Left side:
- perillyl alcohol: CHEBI:15420; formula C10H16O, charge 0; SMILES C=C(C)C1CC=C(CO)CC1
- NAD(+) [NAD(1−)]: CHEBI:57540; formula C21H26N7O14P2, charge -1; SMILES NC(=O)c1ccc[n+]([C@@H]2O[C@H](COP(=O)([O-])OP(=O)([O-])OC[C@H]3O[C@@H](n4cnc5c(N)ncnc54)[C@H](O)[C@@H]3O)[C@@H](O)[C@H]2O)c1
Right side:
- perillyl aldehyde: CHEBI:15421; formula C10H14O, charge 0; SMILES C=C(C)C1CC=C(C=O)CC1
- NADH [NADH(2−)]: CHEBI:57945; formula C21H27N7O14P2, charge -2; SMILES NC(=O)C1=CN([C@@H]2O[C@H](COP(=O)([O-])OP(=O)([O-])OC[C@H]3O[C@@H](n4cnc5c(N)ncnc54)[C@H](O)[C@@H]3O)[C@@H](O)[C@H]2O)C=CC1
- H(+) [hydron]: CHEBI:15378; formula H, charge 1; SMILES [H+]
Reaction SMILES (left to right): C=C(C)C1CC=C(CO)CC1.NC(=O)C1=CC=C[N+]([C@@H]2O[C@H](COP(=O)([O-])OP(=O)([O-])OC[C@H]3O[C@@H](N4C=NC5=C4N=CN=C5N)[C@H](O)[C@@H]3O)[C@@H](O)[C@H]2O)=C1>>[H]C(=O)C1=CCC(C(=C)C)CC1.NC(=O)C1=CN([C@@H]2O[C@H](COP(=O)([O-])OP(=O)([O-])OC[C@H]3O[C@@H](N4C=NC5=C4N=CN=C5N)[C@H](O)[C@@H]3O)[C@@H](O)[C@H]2O)C=CC1.[H+]
Status: approved, chemically balanced.
Gene Ontology function: GO:0018457 perillyl-alcohol dehydrogenase (NAD+) activity
Cross-references: MetaCyc PERILLYL-ALCOHOL-DEHYDROGENASE-RXN; KEGG R03945
Specific form of: a primary alcohol + NAD(+) = an aldehyde + NADH + H(+) (RHEA:10736)

Enzymes curated in Swiss-Prot (3 proteins, 3 organisms):
- Castellaniella defragrans (strain DSM 12143 / CCUG 39792 / 65Phen) (Alcaligenes defragrans): geoA, Geraniol dehydrogenase (H1ZV38; physiological direction left-to-right; experimental; PMID:22286981)
- Geobacillus stearothermophilus (Bacillus stearothermophilus): Limonene hydroxylase (O85057; experimental; PMID:10849845)
- Tanacetum cinerariifolium (Dalmatian daisy) (Chrysanthemum cinerariifolium): ADH2, Alcohol dehydrogenase 2 (A0A2I7G3B3; physiological direction left-to-right; experimental; PMID:29122986)

Literature: PMID:10849845, PMID:22286981, PMID:9369491, PMID:29122986
